Organism: Carboxydothermus hydrogenoformans (strain ATCC BAA-161 / DSM 6008 / Z-2901)

Sub-pathway: L-valine from pyruvate
Step 2 of 4: Ketol-acid reductoisomerase (NADP(+)), gene ilvC (CHY_0519), UniProt Q3AEQ7, EC 1.1.1.86
  (2R)-2,3-dihydroxy-3-methylbutanoate + NADP(+) = (2S)-2-acetolactate + NADPH + H(+) [RHEA:22068]
  (2R,3R)-2,3-dihydroxy-3-methylpentanoate + NADP(+) = (S)-2-ethyl-2-hydroxy-3-oxobutanoate + NADPH + H(+) [RHEA:13493]
  Cofactors: Mg(2+)
  Function: Involved in the biosynthesis of branched-chain amino acids (BCAA). Catalyzes an alkyl-migration followed by a ketol-acid reduction of (S)-2-acetolactate (S2AL) to yield (R)-2,3-dihydroxy-isovalerate. In the isomerase reaction, S2AL is rearranged via a Mg-dependent methyl migration to produce 3-hydroxy-3-methyl-2-ketobutyrate (HMKB). In the reductase reaction, this 2-ketoacid undergoes a metal-dependent reduction by NADPH to yield (R)-2,3-dihydroxy-isovalerate.
  Evidence for the pathway: by sequence model
Step 3 of 4: Dihydroxy-acid dehydratase, gene ilvD (CHY_0516), UniProt Q3AER0, EC 4.2.1.9
  (2R)-2,3-dihydroxy-3-methylbutanoate => 3-methyl-2-oxobutanoate + H2O [RHEA:24809]
  (2R,3R)-2,3-dihydroxy-3-methylpentanoate => (S)-3-methyl-2-oxopentanoate + H2O [RHEA:27694]
  Cofactors: [2Fe-2S] cluster, Mg(2+)
  Function: Functions in the biosynthesis of branched-chain amino acids. Catalyzes the dehydration of (2R,3R)-2,3-dihydroxy-3-methylpentanoate (2,3-dihydroxy-3-methylvalerate) into 2-oxo-3-methylpentanoate (2-oxo-3-methylvalerate) and of (2R)-2,3-dihydroxy-3-methylbutanoate (2,3-dihydroxyisovalerate) into 2-oxo-3-methylbutanoate (2-oxoisovalerate), the penultimate precursor to L-isoleucine and L-valine, respectively.
  Evidence for the pathway: by sequence model

Pathway: L-valine biosynthesis (amino-acid biosynthesis) in Carboxydothermus hydrogenoformans (strain ATCC BAA-161 / DSM 6008 / Z-2901).
